Organism: Homo sapiens
Location: Cell membrane; Lipid-anchor; Cytoplasmic side (Potential)
General function: Involved in signal transducer activity
Specific function: Guanine nucleotide-binding proteins (G proteins) are involved as a modulator or transducer in various transmembrane signaling systems. The beta and gamma chains are required for the GTPase activity, for replacement of GDP by GTP, and for G protein- effector interaction
Domains: G-gamma (PF00631)

Associated metabolites:
Guanosine triphosphate; Guanosine diphosphate; Guanosine monophosphate

Gene Ontology:
Component: cell part; membrane part; extrinsic to membrane; extrinsic to plasma membrane; heterotrimeric g-protein complex
Function: molecular transducer activity; signal transducer activity
Process: signaling; signaling pathway; cell surface receptor linked signaling pathway; g-protein coupled receptor protein signaling pathway

References:
PMID 14702039, PMID 15489334, PMID 16710414, PMID 12665801, PMID 9653160, PMID 9790912

Protein: Guanine nucleotide-binding protein G(I)/G(S)/G(O) subunit gamma-5 (gene GNG5, UniProt P63218, HMDBP08410, locus 1p22)